Aldoses (cpd22323) in ModelSEED biochemistry

formula C2H3O2R, charge 0; SMILES *C(=O)CO

MetaCyc Aldoses

Formed in:
- Alditols + NAD-P-OR-NOP <=> H+ + Aldoses + NADH-P-OR-NOP (rxn19120, EC 1.1.1.21)
- O2 + Alditols <=> H2O2 + Aldoses (rxn25940, EC 1.1.3.41)
- NAD-P-OR-NOP + Sugar-alcohols <=> H+ + Aldoses + NADH-P-OR-NOP (rxn37666, EC 1.1.1.21)
- Alditol + NAD-P-OR-NOP <=> H+ + Aldoses + NADH-P-OR-NOP (rxn40593, EC 1.1.1.21)
- O2 + Alditol <=> H2O2 + Aldoses (rxn41615, EC 1.1.3.41)
Consumed in:
- H2O + Acceptor + Aldoses <=> Aldonic-Acids + Donor-H2 (rxn26390, EC 1.1.5.-)